Organism: Saccharomyces cerevisiae S288C
Source: YeastPathways SGD 22.5

Reaction steps:
1. β-D-ribosylnicotinate + ATP => H+ + β-nicotinate D-ribonucleotide + ADP (EC 2.7.1.173)
   enzyme: nicotinate riboside kinase, encoded by NRK1 (YNL129W); evidence: experimental, PMID 17914902. Note: The activity was inferred in yeast from in vivoassays performed with assorted mutants in different enzymes involved in NAD+ biosynthesis. Purified human homologs were shown to catalyze the reaction in vitro [PMID 17914902].

Genes (1): NRK1

The pathway described above is: nicotinate riboside salvage pathway I

Identifier: PWY3O-224
Synonyms: nicotinic acid riboside salvage pathway I
Pathway class: NAD Biosynthesis
Part of: superpathway of NAD biosynthesis
Linked pathways: β-D-ribosylnicotinate -> nicotinate riboside salvage pathway II; β-nicotinate D-ribonucleotide -> NAD salvage pathway V (PNC V cycle)
References: PMID 17914902

Summary:
Nicotinamide adenine dinucleotide (NAD) is an essential cofactor for cellular redox reactions and energy metabolism. NAD also has been shown to be an important substrate in a variety of biological processes, including transcriptional regulation, DNA repair, calcium-dependent signaling pathways, calorie-restriction-mediated life-span extension and age-associated diseases [PMID 12736687, 12648681]. NAD appears to affect these processes by regulating the Sir2p family of NAD-dependent deacetylases (Sirtuins) [PMID 12648681]. 

There are a number of pathways for NAD biosynthesis. In yeast and most other organisms, the two major pathways are de novo synthesis of NAD (the de novo pathway) and regeneration of NAD from its nicotinamide degradation products (the NAD salvage pathway) [PMID 12972620, 12648681]. NAD is synthesized de novo from tryptophan via kynurenine [PMID 12972620]. In this pathway tryptophan is converted to nicotinic acid mononucleotide (NAMN) in 6 enzymatic steps (catalyzed by Bna1-2p, and Bna4-7p) and one non-enzymatic step [PMID 12972620]. At NAMN the de novo pathway converges with the NAD salvage pathway and the last two steps to NAD are shared [PMID 12972620, 12648681]. In the yeast NAD salvage pathway, the vitamin precursors nicotinamide and nicotinic acid are converted to NAMN, the point of convergence with the de novo pathway [PMID 12648681]. The steps from nicotinic acid to NAD were elucidated by Preiss and Handler and are sometimes referred to as the Preiss-Handler pathway [PMID 13416279, 13563526]. Yeast can also import extracellular nicotinic acid into the cell by the permease Tna1p and then convert it into NAD via the Preiss-Handler pathway [PMID 12648681].

There are four additional pathways for synthesizing NAD in yeast: two salvage pathways from the vitamin precursor nicotinamide riboside (NR) and two salvage pathways from nicotinic acid riboside (NaR) [PMID 15137942, 17482543, 17914902]. Three of these salvage pathways converge first with the NAD salvage pathway and then with the de novo pathway, while the fourth, the NR salvage pathway I, is independent of both of these pathways. In the NR salvage pathway I, NR is phosphorylated to nicotinamide mononucleotide by the kinase Nrk1p, and then adenylated to NAD by Nma1p or Nma2p [PMID 15137942]. Bacteria such as Haemophilus influenza that lack the enzymes of the de novo and Preiss-Handler pathway can synthesize NAD from NR and nicotinamide mononucleotide as well [PMID 15137942]. Humans also appear to have this NR salvage pathway [PMID 15137942]. Yeast have a second NR salvage pathway (NR salvage pathway II) that is independent of Nrk1p; in NR salvage pathway II NR is split into a ribosyl product and nicotinamide, which is subsequently converted to NAD via enzymes of the NAD salvage pathway and de novo pathway [PMID 17482543]. The initial steps in the two NaR salvage pathways are similar to those of the NR salvage pathways and are catalyzed by the same enzymes; Nrk1p catalyzes the first step in the NR and NaR salvage pathways I and Urh1p and Pnp1p catalyze the first steps of the NR and NaR salvage pathways II [PMID 17914902].
